Curated chemical-gene interactions, Comparative Toxicogenomics Database (part 2 of 2)
Organism: Rattus norvegicus

- Prg4, Prkab2, Prmt5, Prox1, Prrg1, Prxl2c, Psat1, Psen2, Psmg1, Ptdss2, Pter, Ptgr1, Ptprg, Ptprz1, Pus7, Pusl1, Pwp1, Qprt, Qser1, Qsox2, Rab38, Rab4a, Rai14, Rap1gds1, Raph1, Rasa1, Rbbp8, Rbm45, Rcn1, Rcor1, Reep3, Reep6, Retsat, Rexo2, Rfk, Rhbdf2, Rhbg, Rhobtb1, Riox2, Ripk2, Rmdn2, Rmnd1, Rnase4, Rnf145, Rnf41, Rpl10l, Rrp1b, Rsph9, S1pr2, Sall1, Samm50, Sco1, Scp2, Sec16b, Sec23a, Selenbp1, Sema3e, Serf2, Setx, Sf3b3, Sfmbt2, Sgpp1, Sh3pxd2b, Shmt1, Sigmar1, Slc10a2, Slc10a7, Slc15a1, Slc16a12, Slc16a7, Slc17a3, Slc17a4, Slc18b1, Slc22a18, Slc22a19, Slc23a2, Slc25a15, Slc25a24, Slc25a4, Slc26a1, Slc27a2, Slc34a2, Slc35d1, Slc35d2, Slc36a4, Slc39a6, Slc3a2, Slc40a1, Slc41a2, Slc5a6, Slc7a5, Slc9a7, Slco1b2, Smarcc1, Snx10, Snx12, Snx25, Snx27, Snx4, Snx5, Soat2, Socs5, Sorbs2, Sord, Sppl2a, Spsb2, Sptan1, Sptbn1, Srprb, Stat1, Stat6, Stk11, Sugct, Sult1b1, Surf2, Swap70, Tagln2, Tars3, Tbc1d19, Tbl1xr1, Tdo2, Tep1, Tex12, Tex261, Tex36, Tfdp1, Thg1l, Timm22, Tle1, Tlr6, Tm6sf2, Tma16, Tmem150a, Tmem205, Tmem209, Tmem50b, Tmem87a, Tmem98, Tmpo, Tmt1b, Cnot12, Tob1, Tp53, Tp53rkb, Tpbg, Trak1, Trim21, Trim32, Trim44, Trmt1 (PMID 24793618)
- Tsc22d1, Tsku, Ttc13, Ttc21b, Ttc27, Ttf2, Ubd, Ube2l3, Ubfd1, Uggt1, Ugp2, Ugt1a7c, Uprt, Urgcp, Usp48, Usp5, Utp14a, Utp20, Vnn3, Vps13b, Vps13c, Vwa5a, Vwa8, Wdr1, Wdr36, Wdr46, Xpnpep1, Xpnpep3, Xrcc5, Yeats4, Yipf1, Zbed3, Zbtb18, Zc2hc1a, Zc3h12c, Zcchc2, Zfp451, Zfp518b, Zfp7, Znhit6 (PMID 24793618)
- Aqp11, Calb2, Dgat2, Eef1g, Ces1c, Idi1, Igfbp3, Mkrn2, Mphosph9, Nr2c1, Usp7 (PMID 21525395)
- Adm, Ampd3, Calr, Cd38, Klk1c8, Ldlr, Odc1, Pbsn, Scd (PMID 15885261)
- Smad1, Smad2, Smad3, Smad5, Tgfb1, Tgfb2, Tgfb3, Tgfbr1, Tgfbr2 (PMID 16166221)
- Acin1, Qpctl, Tubgcp6 (PMID 20566332)
- Ar (PMID 14967917)
- Cbl (PMID 16301331)
- Clu (PMID 17558187)
- Hbg1 (PMID 16498641)
- Il1b (PMID 25051504)
- Pah (PMID 19299419)
- Pgr (PMID 32738380)
- Scgb2a1 (PMID 15590119)

The compound results in increased expression of protein:
- Acadl, Acads, Acat2, Acsbg1, Akr1b1, Akr1b15, Aldh1a1, Aldh2, Aldh9a1, Apoe, Ca2, Ddx1, Ech1, Etfdh, Fabp3, Gstm2, Hmgcs1, Hspd1, Idh1, Idi1, Immt, Isyna1, Lmna, Mdh1, Me1, Nampt, Pgam1, Prdx3, Star, Tf, Trap1, Vwa5a (PMID 17311803)
- Bax, Bcl2, Bcl2l11, Sod2 (PMID 20850791)
- Akt1, Mapk1, Mapk3 (PMID 26437446)
- Casp3, Cycs, Fas (PMID 29606031)
- Cyp11a1, Echs1 (PMID 21525395)
- Esr1, Pgr (PMID 11748029)
- Ccnd2 (PMID 15659706)
- Esr2 (PMID 16003321)
- Fshb (PMID 12377983)
- Lhb (PMID 16537657)
- Mki67 (PMID 26485406)
- Smad7 (PMID 16166221)

The compound results in decreased expression of protein:
- Smad1, Smad2, Smad3, Smad5, Tgfb1, Tgfb2, Tgfb3, Tgfbr1, Tgfbr2 (PMID 16166221)
- Ccl2, Cxcl10, Il6, Lep, Ngf, Tnf (PMID 25051504)
- Serpina1, Spaca9, Tpi1, Ublcp1 (PMID 17311803)
- Map1lc3b, Sqstm1 (PMID 29606031)
- Ar (PMID 23135684)
- Atp6v1b2 (PMID 12297525)
- Faslg (PMID 20850791)
- Rab11a (PMID 23541399)

The compound affects the expression of mRNA:
- Acadm, Acads, Hadh (PMID 21525395)
- Clu, Odc1, Scgb2a1 (PMID 15519604)

The compound results in increased activity of protein:
- Akt1 (PMID 20850791)
- Cyp1a1 (PMID 18493746)
- Nos1 (PMID 24136188)

The compound results in decreased activity of protein:
- Cat, Gsr (PMID 23135684)
- Sod1 (PMID 24136188)

The compound affects the expression of protein:
- Ccl5, Il10 (PMID 25051504)
- Lhb (PMID 15519604)

The compound binds to protein:
- Ar (PMID 14565775)

The compound results in increased expression of protein modified form:
- Bad (PMID 20850791)

The compound results in increased expression of:
- Tnf (PMID 24136188)

Interactions in context:
- AADAC protein results in increased hydrolysis of the compound (PMID 22207054)
- the compound inhibits the reaction [Trenbolone Acetate analog results in increased expression of APP protein modified form] (PMID 25461682)
- daidzein inhibits the reaction [the compound results in decreased expression of AR mRNA] (PMID 23135684)
- daidzein inhibits the reaction [the compound results in decreased expression of AR protein] (PMID 23135684)
- [Diethylstilbestrol co-treated with the compound] results in decreased expression of AR protein (PMID 12446607)
- the compound binds to and results in decreased activity of AR protein (PMID 10523385, 24902786)
- the compound inhibits the reaction [estradiol 3-benzoate results in increased expression of AR mRNA] (PMID 15925091)
- the compound inhibits the reaction [Testosterone results in increased activity of AR protein] (PMID 27684650)
- the compound inhibits the reaction [Testosterone results in increased expression of AR mRNA] (PMID 27684650)
- [vinclozolin co-treated with procymidone co-treated with the compound] results in increased expression of C3 mRNA (PMID 17420220)
- the compound inhibits the reaction [Testosterone results in increased cleavage of CASP3 protein] (PMID 24658017)
- the compound promotes the reaction [Trenbolone Acetate analog results in increased activity of CASP3 protein] (PMID 25461682)
- daidzein inhibits the reaction [the compound results in decreased activity of CAT protein] (PMID 23135684)
- the compound results in decreased expression of and results in decreased phosphorylation of CBL protein (PMID 16301331)
- the compound inhibits the reaction [Testosterone Propionate results in decreased expression of CLU mRNA] (PMID 11376863)
- [Dienestrol co-treated with the compound] results in increased expression of CYP17A1 mRNA (PMID 32738380)
- the compound inhibits the reaction [Tetrachlorodibenzodioxin results in increased activity of CYP1A1 protein] (PMID 18493746)
- [SOD2 co-treated with CYP3A4] affects the susceptibility to the compound (PMID 19501153)
- the compound inhibits the reaction [Testosterone results in increased expression of FASLG mRNA] (PMID 24658017)
- the compound results in increased phosphorylation of and results in decreased activity of FOXO3 protein (PMID 20850791)
- GCLC protein affects the susceptibility to the compound (PMID 19481141)
- daidzein inhibits the reaction [the compound results in decreased activity of GSR protein] (PMID 23135684)
- the compound results in increased expression of and results in increased phosphorylation of and results in increased activity of and affects the localization of JUN protein (PMID 16166221)
- the compound inhibits the reaction [Testosterone Propionate results in decreased expression of LHB protein] (PMID 11376863)
- the compound inhibits the reaction [Estradiol inhibits the reaction [Corticosterone results in increased phosphorylation of MAP3K7 protein]] (PMID 29625166)
- the compound inhibits the reaction [[bisphenol A co-treated with Glutamic Acid] results in increased phosphorylation of MAPK1 protein] (PMID 30707916)
- the compound inhibits the reaction [[bisphenol A co-treated with Glutamic Acid] results in increased phosphorylation of MAPK3 protein] (PMID 30707916)
- daidzein inhibits the reaction [the compound results in increased expression of MMP9 mRNA] (PMID 23135684)
- [Nebivolol co-treated with the compound] results in increased expression of NOS3 protein (PMID 19962728)
- the compound inhibits the reaction [Testosterone Propionate results in increased expression of ODC1 mRNA] (PMID 12377983)
- [vinclozolin co-treated with procymidone co-treated with the compound] results in decreased expression of ODC1 mRNA (PMID 17420220)
- daidzein inhibits the reaction [the compound results in increased expression of PLAUR mRNA] (PMID 23135684)
- the compound inhibits the reaction [Trenbolone Acetate analog results in decreased expression of PSEN1 protein] (PMID 25461682)
- the compound inhibits the reaction [Testosterone Propionate results in increased expression of SCGB2A2 mRNA] (PMID 11376863, 12377983)
- the compound inhibits the reaction [Testosterone results in increased expression of TNF mRNA] (PMID 24658017)
- the compound inhibits the reaction [Estradiol inhibits the reaction [Corticosterone results in increased expression of TRAF6 protein]] (PMID 29625166)

Effects on cell and tissue processes:
- the compound inhibits the reaction [Testosterone inhibits the reaction [Streptozocin results in increased apoptotic process]], in Insulin-Secreting Cells (PMID 16293769)
- the compound results in increased apoptotic process, in Testis (PMID 19635294, 29606031)
- the compound inhibits the reaction [Dihydrotestosterone promotes the reaction [Glutamic Acid results in increased calcium ion import]], in Hippocampus, Neurons, Cells, Cultured, Intracellular Space (PMID 30707916)
- the compound promotes the reaction [Glutamic Acid results in increased calcium ion import], in Hippocampus, Neurons, Cells, Cultured, Intracellular Space (PMID 30707916)
- [the compound co-treated with Testosterone Propionate] results in increased cell population proliferation, in Prostate, Cells (PMID 35598691)
- [Methylnitrosourea co-treated with Testosterone Propionate] promotes the reaction [[the compound co-treated with Testosterone Propionate] results in increased cell population proliferation], in Prostate, Cells (PMID 35598691)
- the compound results in increased detection of oxidative stress, in Liver (PMID 24486436)
- the compound inhibits the reaction [[Cyproterone Acetate co-treated with INS co-treated with EGF] results in increased DNA synthesis involved in DNA repair], in Hepatocytes, Cells, Cultured (PMID 1347714)
- the compound results in decreased epididymis development, in Epididymis (PMID 1324152)
- the compound results in increased female sex differentiation, in Genitalia (PMID 1324152, 18340380)
- daidzein inhibits the reaction [the compound results in decreased glutathione biosynthetic process], in Prostate (PMID 23135684)
- the compound results in decreased glutathione biosynthetic process, in Prostate (PMID 23135684)
- 6-hydroxy-2,5,7,8-tetramethylchroman-2-carboxylic acid inhibits the reaction [[Hydrogen Peroxide co-treated with Enzymes and Coenzymes] promotes the reaction [the compound affects glutathione metabolic process]], in Hepatocytes, Cells, Cultured (PMID 25371773)
- 6-hydroxy-2,5,7,8-tetramethylchroman-2-carboxylic acid inhibits the reaction [[Hydrogen Peroxide co-treated with Enzymes and Coenzymes] promotes the reaction [[the compound affects glutathione metabolic process] which results in decreased abundance of Glutathione]], in Hepatocytes, Cells, Cultured (PMID 25371773)
- Acetylcysteine inhibits the reaction [[Hydrogen Peroxide co-treated with Enzymes and Coenzymes] promotes the reaction [the compound affects glutathione metabolic process]], in Hepatocytes, Cells, Cultured (PMID 25371773)
- Acetylcysteine inhibits the reaction [[Hydrogen Peroxide co-treated with Enzymes and Coenzymes] promotes the reaction [[the compound affects glutathione metabolic process] which results in decreased abundance of Glutathione]], in Hepatocytes, Cells, Cultured (PMID 25371773)
- the compound affects glutathione metabolic process, in Hepatocytes, Cells, Cultured (PMID 25371773)
- [the compound affects glutathione metabolic process] which results in decreased abundance of Glutathione, in Hepatocytes, Cells, Cultured (PMID 25371773)
- the compound results in increased glutathione metabolic process, in Hepatocytes, Cells, Cultured (PMID 8014883)
- [Hydrogen Peroxide co-treated with Enzymes and Coenzymes] promotes the reaction [the compound affects glutathione metabolic process], in Hepatocytes, Cells, Cultured (PMID 25371773)
- [Hydrogen Peroxide co-treated with Enzymes and Coenzymes] promotes the reaction [[the compound affects glutathione metabolic process] which results in decreased abundance of Glutathione], in Hepatocytes, Cells, Cultured (PMID 25371773)
- N,N'-diphenyl-4-phenylenediamine inhibits the reaction [[Hydrogen Peroxide co-treated with Enzymes and Coenzymes] promotes the reaction [the compound affects glutathione metabolic process]], in Hepatocytes, Cells, Cultured (PMID 25371773)
- N,N'-diphenyl-4-phenylenediamine inhibits the reaction [[Hydrogen Peroxide co-treated with Enzymes and Coenzymes] promotes the reaction [[the compound affects glutathione metabolic process] which results in decreased abundance of Glutathione]], in Hepatocytes, Cells, Cultured (PMID 25371773)
- Propylthiouracil inhibits the reaction [[Hydrogen Peroxide co-treated with Enzymes and Coenzymes] promotes the reaction [the compound affects glutathione metabolic process]], in Hepatocytes, Cells, Cultured (PMID 25371773)
- Propylthiouracil inhibits the reaction [[Hydrogen Peroxide co-treated with Enzymes and Coenzymes] promotes the reaction [[the compound affects glutathione metabolic process] which results in decreased abundance of Glutathione]], in Hepatocytes, Cells, Cultured (PMID 25371773)
- Resveratrol inhibits the reaction [[Hydrogen Peroxide co-treated with Enzymes and Coenzymes] promotes the reaction [the compound affects glutathione metabolic process]], in Hepatocytes, Cells, Cultured (PMID 25371773)
- Resveratrol inhibits the reaction [[Hydrogen Peroxide co-treated with Enzymes and Coenzymes] promotes the reaction [[the compound affects glutathione metabolic process] which results in decreased abundance of Glutathione]], in Hepatocytes, Cells, Cultured (PMID 25371773)
- tempol inhibits the reaction [[Hydrogen Peroxide co-treated with Enzymes and Coenzymes] promotes the reaction [the compound affects glutathione metabolic process]], in Hepatocytes, Cells, Cultured (PMID 25371773)
- tempol inhibits the reaction [[Hydrogen Peroxide co-treated with Enzymes and Coenzymes] promotes the reaction [[the compound affects glutathione metabolic process] which results in decreased abundance of Glutathione]], in Hepatocytes, Cells, Cultured (PMID 25371773)
- 6-hydroxy-2,5,7,8-tetramethylchroman-2-carboxylic acid inhibits the reaction [[Hydrogen Peroxide co-treated with Enzymes and Coenzymes] promotes the reaction [the compound results in increased lipid oxidation]], in Hepatocytes, Cells, Cultured (PMID 25371773)
- 6-hydroxy-2,5,7,8-tetramethylchroman-2-carboxylic acid inhibits the reaction [[Hydrogen Peroxide co-treated with Enzymes and Coenzymes] promotes the reaction [[the compound results in increased lipid oxidation] which results in increased abundance of Malondialdehyde]], in Hepatocytes, Cells, Cultured (PMID 25371773)
- the compound results in increased lipid oxidation, in Hepatocytes, Cells, Cultured (PMID 25371773)
- [the compound results in increased lipid oxidation] which results in increased abundance of Malondialdehyde, in Hepatocytes, Cells, Cultured (PMID 25371773)
- [Hydrogen Peroxide co-treated with Enzymes and Coenzymes] promotes the reaction [the compound results in increased lipid oxidation], in Hepatocytes, Cells, Cultured (PMID 25371773)
- [Hydrogen Peroxide co-treated with Enzymes and Coenzymes] promotes the reaction [[the compound results in increased lipid oxidation] which results in increased abundance of Malondialdehyde], in Hepatocytes, Cells, Cultured (PMID 25371773)
- N,N'-diphenyl-4-phenylenediamine inhibits the reaction [[Hydrogen Peroxide co-treated with Enzymes and Coenzymes] promotes the reaction [the compound results in increased lipid oxidation]], in Hepatocytes, Cells, Cultured (PMID 25371773)
- N,N'-diphenyl-4-phenylenediamine inhibits the reaction [[Hydrogen Peroxide co-treated with Enzymes and Coenzymes] promotes the reaction [[the compound results in increased lipid oxidation] which results in increased abundance of Malondialdehyde]], in Hepatocytes, Cells, Cultured (PMID 25371773)
- Resveratrol inhibits the reaction [[Hydrogen Peroxide co-treated with Enzymes and Coenzymes] promotes the reaction [the compound results in increased lipid oxidation]], in Hepatocytes, Cells, Cultured (PMID 25371773)
- Resveratrol inhibits the reaction [[Hydrogen Peroxide co-treated with Enzymes and Coenzymes] promotes the reaction [[the compound results in increased lipid oxidation] which results in increased abundance of Malondialdehyde]], in Hepatocytes, Cells, Cultured (PMID 25371773)
- tempol inhibits the reaction [[Hydrogen Peroxide co-treated with Enzymes and Coenzymes] promotes the reaction [the compound results in increased lipid oxidation]], in Hepatocytes, Cells, Cultured (PMID 25371773)
- tempol inhibits the reaction [[Hydrogen Peroxide co-treated with Enzymes and Coenzymes] promotes the reaction [[the compound results in increased lipid oxidation] which results in increased abundance of Malondialdehyde]], in Hepatocytes, Cells, Cultured (PMID 25371773)
- the compound inhibits the reaction [Testosterone inhibits the reaction [Streptozocin results in decreased long-term memory]], in Brain (PMID 24902786)
- the compound results in decreased male genitalia morphogenesis, in Genitalia, Male (PMID 1324152, 18340380, 20002220)
- the compound results in decreased male sex differentiation, in Genitalia (PMID 1324152, 18340380)
- the compound results in decreased memory, in Brain (PMID 24902786)
- the compound results in decreased mitochondrial ATP synthesis coupled electron transport, in Liver, Mitochondria (PMID 8014883)
- [the compound results in decreased mitochondrial ATP synthesis coupled electron transport] which results in decreased abundance of Adenosine Triphosphate, in Hepatocytes, Cells, Cultured (PMID 8014883)
- the compound inhibits the reaction [Dihydrotestosterone results in increased negative regulation of long-term synaptic potentiation], in Hippocampus, Neurons, Cells, Cultured (PMID 29278848)
- daidzein inhibits the reaction [the compound results in increased nitric oxide biosynthetic process], in Prostate (PMID 23135684)
- the compound results in increased nitric oxide biosynthetic process, in Prostate (PMID 23135684)
- 6-hydroxy-2,5,7,8-tetramethylchroman-2-carboxylic acid inhibits the reaction [[Hydrogen Peroxide co-treated with Enzymes and Coenzymes] promotes the reaction [the compound results in increased positive regulation of cell death]], in Hepatocytes, Cells, Cultured (PMID 25371773)
- Acetylcysteine inhibits the reaction [[Hydrogen Peroxide co-treated with Enzymes and Coenzymes] promotes the reaction [the compound results in increased positive regulation of cell death]], in Hepatocytes, Cells, Cultured (PMID 25371773)
- beta-Naphthoflavone promotes the reaction [the compound results in increased positive regulation of cell death], in Hepatocytes, Cells, Cultured (PMID 8014883)
- Cystine inhibits the reaction [the compound results in increased positive regulation of cell death], in Hepatocytes, Cells, Cultured (PMID 8014883)
- Deferoxamine inhibits the reaction [Fenton's reagent promotes the reaction [the compound results in increased positive regulation of cell death]], in Hepatocytes, Cells, Cultured (PMID 25371773)
- Dexamethasone promotes the reaction [the compound results in increased positive regulation of cell death], in Hepatocytes, Cells, Cultured (PMID 8014883)
- Fenton's reagent promotes the reaction [the compound results in increased positive regulation of cell death], in Hepatocytes, Cells, Cultured (PMID 25371773)
- the compound results in increased positive regulation of cell death, in Hepatocytes, Cells, Cultured (PMID 25371773, 8014883)
- [Hydrogen Peroxide co-treated with Enzymes and Coenzymes] promotes the reaction [the compound results in increased positive regulation of cell death], in Hepatocytes, Cells, Cultured (PMID 25371773)
- N,N'-diphenyl-4-phenylenediamine inhibits the reaction [[Hydrogen Peroxide co-treated with Enzymes and Coenzymes] promotes the reaction [the compound results in increased positive regulation of cell death]], in Hepatocytes, Cells, Cultured (PMID 25371773)
- Piperonyl Butoxide inhibits the reaction [the compound results in increased positive regulation of cell death], in Hepatocytes, Cells, Cultured (PMID 8014883)
- Propylthiouracil inhibits the reaction [[Hydrogen Peroxide co-treated with Enzymes and Coenzymes] promotes the reaction [the compound results in increased positive regulation of cell death]], in Hepatocytes, Cells, Cultured (PMID 25371773)
- Resveratrol inhibits the reaction [[Hydrogen Peroxide co-treated with Enzymes and Coenzymes] promotes the reaction [the compound results in increased positive regulation of cell death]], in Hepatocytes, Cells, Cultured (PMID 25371773)
- tempol inhibits the reaction [[Hydrogen Peroxide co-treated with Enzymes and Coenzymes] promotes the reaction [the compound results in increased positive regulation of cell death]], in Hepatocytes, Cells, Cultured (PMID 25371773)
- the compound results in increased positive regulation of cell population proliferation, in Leydig Cells (PMID 26485406)
- the compound inhibits the reaction [Dihydrotestosterone results in increased positive regulation of dendritic spine development], in Hippocampus, Neurons, Cells, Cultured (PMID 29278848)
- the compound results in increased positive regulation of male germ cell proliferation, in Testis (PMID 17679765)
- 6-hydroxy-2,5,7,8-tetramethylchroman-2-carboxylic acid inhibits the reaction [[Hydrogen Peroxide co-treated with Enzymes and Coenzymes] promotes the reaction [the compound results in decreased positive regulation of mitochondrial membrane potential]], in Hepatocytes, Cells, Cultured (PMID 25371773)
- Acetylcysteine inhibits the reaction [[Hydrogen Peroxide co-treated with Enzymes and Coenzymes] promotes the reaction [the compound results in decreased positive regulation of mitochondrial membrane potential]], in Hepatocytes, Cells, Cultured (PMID 25371773)
- the compound results in decreased positive regulation of mitochondrial membrane potential, in Hepatocytes, Cells, Cultured (PMID 25371773)
- [Hydrogen Peroxide co-treated with Enzymes and Coenzymes] promotes the reaction [the compound results in decreased positive regulation of mitochondrial membrane potential], in Hepatocytes, Cells, Cultured (PMID 25371773)
- N,N'-diphenyl-4-phenylenediamine inhibits the reaction [[Hydrogen Peroxide co-treated with Enzymes and Coenzymes] promotes the reaction [the compound results in decreased positive regulation of mitochondrial membrane potential]], in Hepatocytes, Cells, Cultured (PMID 25371773)
- Propylthiouracil inhibits the reaction [[Hydrogen Peroxide co-treated with Enzymes and Coenzymes] promotes the reaction [the compound results in decreased positive regulation of mitochondrial membrane potential]], in Hepatocytes, Cells, Cultured (PMID 25371773)
- Resveratrol inhibits the reaction [[Hydrogen Peroxide co-treated with Enzymes and Coenzymes] promotes the reaction [the compound results in decreased positive regulation of mitochondrial membrane potential]], in Hepatocytes, Cells, Cultured (PMID 25371773)
- tempol inhibits the reaction [[Hydrogen Peroxide co-treated with Enzymes and Coenzymes] promotes the reaction [the compound results in decreased positive regulation of mitochondrial membrane potential]], in Hepatocytes, Cells, Cultured (PMID 25371773)
- the compound results in decreased positive regulation of organ growth, in Epididymis (PMID 26485406)
- the compound results in decreased positive regulation of organ growth, in Seminal Vesicles (PMID 26485406)
- the compound inhibits the reaction [Dihydrotestosterone results in increased positive regulation of synapse assembly], in Hippocampus, Neurons, Cells, Cultured (PMID 29278848)
- the compound results in increased positive regulation of testosterone secretion, in Testis (PMID 26485406)
- the compound results in decreased prostate gland development, in Prostate (PMID 1324152)
- the compound results in decreased prostate gland growth, in Prostate (PMID 26485406)
- the compound results in decreased prostate gland morphogenesis, in Prostate (PMID 20002220)
- beta-Naphthoflavone promotes the reaction [the compound results in increased protein modification process], in Liver, Microsomes (PMID 8386241)
- Dexamethasone promotes the reaction [the compound results in increased protein modification process], in Hepatocytes, Cells, Cultured (PMID 8014883)
- Dexamethasone promotes the reaction [the compound results in increased protein modification process], in Liver, Microsomes (PMID 8386241)
- the compound results in increased protein modification process, in Hepatocytes, Cells, Cultured (PMID 8014883)
- the compound results in increased protein modification process, in Liver, Microsomes (PMID 8386241)
- Glutathione inhibits the reaction [the compound results in increased protein modification process], in Liver, Microsomes (PMID 8386241)
- NADP promotes the reaction [the compound results in increased protein modification process], in Liver, Microsomes (PMID 8386241)
- Oxygen promotes the reaction [the compound results in increased protein modification process], in Liver, Microsomes (PMID 8386241)
- Piperonyl Butoxide inhibits the reaction [the compound results in increased protein modification process], in Hepatocytes, Cells, Cultured (PMID 8014883)
- Piperonyl Butoxide inhibits the reaction [the compound results in increased protein modification process], in Liver, Microsomes (PMID 8386241)
- Proadifen inhibits the reaction [the compound results in increased protein modification process], in Liver, Microsomes (PMID 8386241)
- Troleandomycin inhibits the reaction [the compound results in increased protein modification process], in Liver, Microsomes (PMID 8386241)
- the compound results in increased reactive oxygen species biosynthetic process, in Liver (PMID 24136188)
- the compound results in decreased seminal vesicle development, in Seminal Vesicles (PMID 1324152)
- the compound results in decreased seminal vesicle morphogenesis, in Seminal Vesicles (PMID 20002220)
- the compound inhibits the reaction [Testosterone inhibits the reaction [Streptozocin results in decreased short-term memory]], in Brain (PMID 24902786)
- daidzein inhibits the reaction [the compound results in decreased superoxide dismutase activity], in Prostate (PMID 23135684)
- the compound results in decreased superoxide dismutase activity, in Prostate (PMID 23135684)

Compound: Flutamide (MeSH D005485)
